An enzyme

## Reaction
(2S,3S)-butane-2,3-diol + NAD+ = (S)-acetoin + NADH + H+

## Reactions in KEGG
(S,S)-Butane-2,3-diol + NAD+ <=> (S)-Acetoin + NADH + H+ (R03707)

## Substrates
(2S,3S)-butane-2,3-diol; NAD+

## Products
(S)-acetoin; NADH; H+

## Pathways
Butanoate metabolism (map00650)
Biosynthesis of secondary metabolites (map01110)

This enzyme is (S,S)-butanediol dehydrogenase.
EC 1.1.1.76
Class: Oxidoreductases > Acting on the CH-OH group of donors > With NAD+ or NADP+ as acceptor
Systematic name: (S,S)-butane-2,3-diol:NAD+ oxidoreductase
Also called: L-butanediol dehydrogenase; L-BDH; L(+)-2,3-butanediol dehydrogenase (L-acetoin forming); (S)-acetoin reductase [(S,S)-butane-2,3-diol forming]

## Comment
This enzyme catalyses the reversible reduction of (S)-acetoin to (S,S)-butane-2,3-diol. It can also catalyse the irreversible reduction of diacetyl to (S)-acetoin.

## Orthologs
meso-butanediol dehydrogenase / (S,S)-butanediol dehydrogenase / diacetyl reductase (budC, K18009)
meso-butanediol dehydrogenase / (S,S)-butanediol dehydrogenase / diacetyl reductase (butA, budC, K03366)

## History
EC 1.1.1.76 created 1972, modified 2010

## References
TAYLOR MB and JUNI E. Stereoisomeric specificities of 2,3-butanediol dehydrogenases. Biochim Biophys Acta 39:448-57 (1960) PMID:13837186
Carballo J et al. Purification, characterization and some properties of diacetyl(acetoin) reductase from Enterobacter aerogenes. Eur J Biochem 198:327-32 (1991) PMID:2040298
Takusagawa Y et al. Purification and characterization of L-2,3-butanediol dehydrogenase of Brevibacterium saccharolyticum C-1012 expressed in Escherichia coli. Biosci Biotechnol Biochem 65:1876-8 (2001) PMID:11577733
